Organism: Rattus norvegicus
Source: CORUM 5.0

Subunits:
1. Fyn
2. Ncam1
3. Ptk2

Complex: NCAM140-p59(fyn)-p125(fak) signaling complex